Operon: fkpA
Organism: Escherichia coli K-12 MG1655
Source: RegulonDB 14.5
Location: 3476607-3477419, reverse strand
Promoter sequences: the transcription start is the capital letter

Genes in order:
1. fkpA (b3347): peptidyl-prolyl cis-trans isomerase/OMP chaperone FkpA

Transcription units:
- fkpA, from promoter fkpAp1 (sigma24), start -106 from fkpA, sequence gagacagcactcatttcgcggtcatcgaaactaatttaaacaaaaagagtctgaaaatagAtgataatagggcgtgtctgt; activated by ppGpp. Weak evidence, PMID 16336047, 31964733.
- fkpA, from promoter fkpAp2, start -80 from fkpA, sequence gaaactaatttaaacaaaaagagtctgaaaatagatgataatagggcgtgtctgtatgtaGatttgttcgacaacgcttta. Weak evidence, PMID 16336047, 31964733.
